Regulon: RbsR regulon
Species: Bacillus cereus ATCC 14579
Database: RegPrecise 3
Biological process: Ribose utilization
Effector: Ribose
Regulator family: LacI
Regulator locus tag: BC0659
Regulog: RbsR - Bacillales
Regulator type: Transcription factor
Regulation mode: repressor
Size: 5 genes in 1 operons
Method: comparative genomics reconstruction; positions are relative to the first gene's start codon

Regulated operons:
- rbsR-rbsK-rbsD-rbsA-rbsC. Site: TTCTGTAAACGGTTACATGA at -37 (score 6.1). Genes: rbsR (BC0659): Transcriptional repressor of ribose utilization, LacI family; rbsK (BC0660): Ribokinase (EC 2.7.1.15); rbsD (BC0661): D-ribose pyranase (D-ribose mutarotase) (EC 5.5.1.n1); rbsA (BC0662): Ribose ABC transport system, ATP-binding protein RbsA (TC 3.A.1.2.1); rbsC (BC0663): Ribose ABC transport system, permease protein RbsC (TC 3.A.1.2.1).
